GPR89A (Homo sapiens): relations recorded in Comparative Toxicogenomics Database
This database curates links between chemicals and genes. Its gene-to-gene pairs are inferred by rule, often only because both genes are linked to the same chemical, so the cited papers may not show a direct effect.

GPR89A is affected by CGP 52608 [PMID 28238834]; Cuprizon [PMID 34122009]; N(alpha)-methyl-L-tryptophan [PMID 31054353]; acrylamide [PMID 32763439]; aflatoxin B1 [PMID 27153756]; aristolochic acid A [PMID 33212167]; benzo[a]pyrene [PMID 27901495]; bisphenol A [PMID 27685785]; cannabidiol [PMID 34122009]; deguelin [PMID 33512557]; methyl methanesulfonate [PMID 23649840]; rotenone [PMID 33512557]; valproic acid [PMID 29154799].
GPR89A is in a complex with RORA.